Organism: Homo sapiens
Category: Metabolite Pathway / Drug Action

## Description
Bafetinib is a tyrosine kinase inhibitor used to treat chronic myelogenous leukemia (CML), a cancer characterized by increased and unregulated growth of white blood cells in the bone marrow and the accumulation of these cells in the blood. The cause of CML pathophysiology is the BCR-ABL fusion protein - the result of a genetic abnormality known as the Philadelphia chromosome in which Abelson Murine Leukemia viral oncogene homolog 1 (ABL1) translocates within the Breakpoint Cluster Region (BCR) gene on chromosome 22. BCR-ABL is a cytoplasm-targeted constitutively active tyrosine kinase that activates several oncogenic pathways which promote increased cell proliferation and survival including the MAPK/ERK Pathway, the JAK-STAT Pathway, and the PI3K/Akt pathway. Bafetinib is considered a second generation BCR-ABL inhibitor (Imatinib being the progenitor) that inhibits BCR-ABL activity by binding a highly conserved ATP binding site to effectively lock the tyrosine kinase in an inactive conformation. As a result, phosphate is unable to be transferred from ATP to activate oncogenic signalling cascades. For greater detail, refer to the pathway titled BCR-ABL Action in CML Pathogenesis. Bafetinib is able to bind ABL with greater affinity than Imatinib (25-55 times more potent). It is therefore administered to patients with Imatinib resistance. Notably, Bafetinib is ineffective against the T315I mutation in BCR-ABL, and further research is necessary.

## Proteins
Ras; RAF; MEK; MAPK; Akt; S-phase kinase-associated protein 2 (SKP2, Q13309); E3 ubiquitin-protein ligase CBL (CBL, P22681); Serine/threonine-protein kinase mTOR (MTOR, P42345); Ribosomal protein S6 kinase beta-1 (RPS6KB1, P23443); Phosphatidylinositol 3-kinase regulatory subunit alpha (PIK3R1, P27986); Bcl2-associated agonist of cell death (BAD, Q92934); GRB2-associated-binding protein 2 (GAB2, Q9UQC2); Cyclin-dependent kinase inhibitor 1B (CDKN1B, P46527); Bcl-2-like protein 1 (BCL2L1, Q07817); Growth factor receptor-bound protein 2 (GRB2, P62993); Cellular tumor antigen p53 (TP53, P04637); Tyrosine-protein kinase JAK2 (JAK2, O60674); Signal transducer and activator of transcription 5A (STAT5A, P42229); Myc proto-oncogene protein (MYC, P01106); Son of sevenless homolog 1 (SOS1, Q07889); Adapter molecule crk (CRK, P46108); Bcr-abl1 fusion protein (BCR-ABL1, A8E194); E3 ubiquitin-protein ligase Mdm2 (MDM2, Q00987); FOXO; Crk-like protein (CRKL, P46109)

## Metabolites
Bafetinib

## Regulation
Ras activates (+) RAF
BCR-ABL/GRB2/GAB2/SOS1 complex (BCR-ABL1, GRB2, GAB2, SOS1) activates (+) Ras
MEK activates (+) MAPK
RAF activates (+) MEK
BCR-ABL/CRK/CRKL/CBL/PI3K complex (CRKL, BCR-ABL1, CRK, CBL, PIK3R1) activates (+) Akt
BCR-ABL/GRB2/GAB2/SOS1 complex (BCR-ABL1, GRB2, GAB2, SOS1) activates (+) BCR-ABL/CRK/CRKL/CBL/PI3K complex (CRKL, BCR-ABL1, CRK, CBL, PIK3R1)
Akt inhibits (-) FOXO
S-phase kinase-associated protein 2 (SKP2) inhibits (-) cyclin-dependent kinase inhibitor 1B
Akt activates (+) S-phase kinase-associated protein 2 (SKP2)
Serine/threonine-protein kinase mTOR (MTOR) activates (+) 70 kDa ribosomal protein S6 kinase
Akt activates (+) Serine/threonine-protein kinase mTOR (MTOR)
Bcl2-associated agonist of cell death (BAD) inhibits (-) Bcl-2-like protein 1 (BCL2L1)
Akt inhibits (-) Bcl2-associated agonist of cell death (BAD)
E3 ubiquitin-protein ligase Mdm2 (MDM2) inhibits (-) Cellular tumor antigen p53 (TP53)
Akt activates (+) E3 ubiquitin-protein ligase Mdm2 (MDM2)
BCR-ABL/GRB2/GAB2/SOS1 complex (BCR-ABL1, GRB2, GAB2, SOS1) activates (+) Tyrosine-protein kinase JAK2 (JAK2)
BCR-ABL/GRB2/GAB2/SOS1 complex (BCR-ABL1, GRB2, GAB2, SOS1) activates (+) STAT5A homodimer complex
Tyrosine-protein kinase JAK2 (JAK2) activates (+) STAT5A homodimer complex
Tyrosine-protein kinase JAK2 (JAK2) activates (+) Myc proto-oncogene protein (MYC)
Bafetinib inhibits (-) BCR-ABL

## References
PMID 17853901, PMID 21098337, PMID 22156549, PMID 29126136, PMID 1322798, PMID 10051406, PMID 8491186, PMID 10068651, PMID 9628581, PMID 16554811, PMID 22827337, PMID 11868160, PMID 17143285, PMID 1630456, PMID 8378094, PMID 8657152, PMID 8361759, PMID 15461802

Pathway: Bafetinib Inhibition of BCR-ABL Action Pathway (SMP0031699, PW032597)